# biotin transport system ATP-binding protein
KEGG ortholog K16784
Symbol: bioM
EC: 7.6.2.-

Pathways
- ABC transporters (map02010)

Functional classification
- KEGG Orthology (KO) > Brite Hierarchies > Protein families: signaling and cellular processes > Transporters
- Transporters > ABC transporters, prokaryotic type > Metallic cation, iron-siderophore and vitamin B12 transporters > Biotin transporter

Cross-references
- COG: COG1122
- TC: 3.A.1.25.1

References
- Guillen-Navarro K et al. The Rhizobium etli bioMNY operon is involved in biotin transport. FEMS Microbiol Lett 250:209-19 (2005) doi:10.1016/j.femsle.2005.07.020
